LHX2 (LIM homeobox 2)
Signalling relations curated in SPIKE. Organism: Homo sapiens.

Downstream: LHX2 activates (+) BMP4 by transcription regulation [Yun 2009, PMID 19906857]
Downstream: LHX2 activates (+) VSX2 by transcription regulation. In the optic cup [Yun 2009, PMID 19906857]
Downstream: LHX2 activates (+) MITF by transcription regulation. In the optic vesicle [Yun 2009, PMID 19906857]
Downstream: LHX2 activates (+) SIX6 by transcription regulation. In the optic vesicle [Tetreault 2009, PMID 19146846]
Downstream: LHX2 activates (+) PAX2 by transcription regulation. In the optic cup [Yun 2009, PMID 19906857]
Interacts with: PAX6 (CHIP) [PMID 19146846]